Reaction: simazine (MNXM21752) + O2 (MNXM735438) = deisopropylatrazine (MNXM3579) + acetaldehyde (MNXM75) + H2O (WATER)
Not balanced or not checked.

The same reaction in each source database:
- ModelSEED: O2 + 2 H+ + Simazine = H2O + Acetaldehyde + Deisopropylatrazine

Names: simazine hydrolase; RXN-8935.c

Source identifiers: ModelSEED rxn25241
MetaNetX MNXR177357
